MNXR203037: reaction in the MetaNetX namespace

Reaction: diphosphate (MNXM11) + sobralene (MNXM1410702) = (2E,6E,10E)-geranylgeranyl diphosphate (MNXM728266)
Mass and charge balanced.
Compounds:
- diphosphate (MNXM11; chebi:33019), HO7P2, charge -3, SMILES [H]OP(=O)([O-])OP(=O)([O-])[O-]
- sobralene (MNXM1410702; chebi:229939), C20H32, charge 0, SMILES CC1=C2C/C=C(/C)CCC/C(C)=C\CC(CC1)C2(C)C
- (2E,6E,10E)-geranylgeranyl diphosphate (MNXM728266; chebi:58756), C20H33O7P2, charge -3, SMILES CC(C)=CCC/C(C)=C/CC/C(C)=C/CC/C(C)=C/COP(=O)([O-])OP(=O)([O-])[O-]

The same reaction in each source database:
- Rhea 79459: (2E,6E,10E)-geranylgeranyl diphosphate = sobralene + diphosphate
